Organism: Mus musculus

Ligands in cell-cell communication lists:
- Slc17a6+Gls: listed by CellChatDB v2; Glutamate signalling; non-protein signaling; PMID 24155668, 31776169, 32594024
- Slc17a6+Gls2: listed by CellChatDB v2; Glutamate signalling; non-protein signaling; PMID 24155668, 31776169, 32594024
- Slc17a7+Gls: listed by CellChatDB v2; Glutamate signalling; non-protein signaling; PMID 24155668, 31776169, 32594024
- Slc17a7+Gls2: listed by CellChatDB v2; Glutamate signalling; non-protein signaling; PMID 24155668, 31776169, 32594024
- Slc17a8+Gls: listed by CellChatDB v2; Glutamate signalling; non-protein signaling; PMID 24155668, 31776169, 32594024
- Slc17a8+Gls2: listed by CellChatDB v2; Glutamate signalling; non-protein signaling; PMID 24155668, 31776169, 32594024
- Slc1a1+Gls: listed by CellChatDB v2; Glutamate signalling; non-protein signaling; PMID 24155668, 31776169, 32594024
- Slc1a1+Gls2: listed by CellChatDB v2; Glutamate signalling; non-protein signaling; PMID 24155668, 31776169, 32594024
- Slc1a2+Gls: listed by CellChatDB v2; Glutamate signalling; non-protein signaling; PMID 24155668, 31776169, 32594024
- Slc1a2+Gls2: listed by CellChatDB v2; Glutamate signalling; non-protein signaling; PMID 24155668, 31776169, 32594024
- Slc1a3+Gls: listed by CellChatDB v2; Glutamate signalling; non-protein signaling; PMID 24155668, 31776169, 32594024
- Slc1a3+Gls2: listed by CellChatDB v2; Glutamate signalling; non-protein signaling; PMID 24155668, 31776169, 32594024
- Slc1a6+Gls: listed by CellChatDB v2; Glutamate signalling; non-protein signaling; PMID 24155668, 31776169, 32594024
- Slc1a6+Gls2: listed by CellChatDB v2; Glutamate signalling; non-protein signaling; PMID 24155668, 31776169, 32594024
- Slc1a7+Gls: listed by CellChatDB v2; Glutamate signalling; non-protein signaling; PMID 24155668, 31776169, 32594024
- Slc1a7+Gls2: listed by CellChatDB v2; Glutamate signalling; non-protein signaling; PMID 24155668, 31776169, 32594024

Receptor: Grik2+Grik5